Reaction: S-adenosyl-L-homocysteine + H(+) + anhydrotetracycline = S-adenosyl-L-methionine + 4-methylamino-4-dedimethylamino-anhydrotetracycline
Mass and charge balanced.
Compounds:
- S-adenosyl-L-homocysteine (MNXM1102167; chebi:57856), C14H20N6O5S, charge 0, SMILES NC1=NC=NC2=C1N=CN2[C@@H]1O[C@H](CSCC[C@H]([NH3+])C(=O)[O-])[C@@H](O)[C@H]1O
- H(+) (MNXM1; mnx:PROTON), H, charge 1, SMILES [H+]
- anhydrotetracycline (MNXM3914; chebi:58032), C22H22N2O7, charge 0, SMILES CC1=C2C[C@H]3[C@H]([NH+](C)C)C([O-])=C(C(N)=O)C(=O)[C@@]3(O)C(=O)C2=C(O)C2=C(O)C=CC=C12
- S-adenosyl-L-methionine (MNXM1363767; chebi:59789), C15H23N6O5S, charge 1, SMILES C[S+](CC[C@H]([NH3+])C(=O)[O-])C[C@H]1O[C@@H](N2C=NC3=C2N=CN=C3N)[C@H](O)[C@@H]1O
- 4-methylamino-4-dedimethylamino-anhydrotetracycline (MNXM162457; chebi:133696), C21H20N2O7, charge 0, SMILES C[NH2+][C@@H]1C([O-])=C(C(N)=O)C(=O)[C@@]2(O)C(=O)C3=C(O)C4=C(O)C=CC=C4C(C)=C3C[C@@H]12

The same reaction in each source database:
- KEGG: S-Adenosyl-L-methionine + 4-Methylamino-4-de(dimethylamino)anhydrotetracycline <=> S-Adenosyl-L-homocysteine + Anhydrotetracycline
- MetaCyc: S-adenosyl-L-methionine + 4-methylamino-4-de(dimethylamino)anhydrotetracycline => anhydrotetracycline + S-adenosyl-L-homocysteine + H+
- Rhea: 4-methylamino-4-dedimethylamino-anhydrotetracycline + S-adenosyl-L-methionine = anhydrotetracycline + S-adenosyl-L-homocysteine + H(+)
- ModelSEED: S-Adenosyl-L-methionine + (4S,4aS,12aS)-3,10,11,12a-tetrahydroxy-6-methyl-4-(methylamino)-1,12-dioxo-4a,5-dihydro-4H-tetracene-2-carboxamide = S-Adenosyl-homocysteine + H+ + Anhydrotetracycline

Names: S-adenosyl-L-methionine:4-methylamino-4-de(dimethylamino)anhydrotetracycline N-methyltransferase; 4-amino-anhydrotetracycline N(4)-methyltransferase
EC numbers: 2.1.1.335 (4-amino-anhydrotetracycline N(4)-methyltransferase)
Source identifiers: KEGG R11521, MetaCyc RXN-17978, Rhea 50768, ModelSEED rxn48008
MetaNetX MNXR139884
